A compound

Properties
Formula: C26H38N7O18P3S2
Exact mass: 893.0928
Mol weight: 893.67

Reactions
Thiophene-2-carbonyl-CoA + Reduced acceptor + Oxygen <=> this compound + Acceptor + H2O (R05742, EC 1.14.99.35)

This compound is 5-Hydroxythiophene-2-carbonyl-CoA.
KEGG compound C07348

Cross-references
PubChem: 9555
ChEBI: 15502
NIKKAJI: J2.765.030I
